Equation: sulfoacetaldehyde + NADP(+) + CoA = sulfoacetyl-CoA + NADPH + H(+)
Left side:
- sulfoacetaldehyde [sulfonatoacetaldehyde]: CHEBI:58246; formula C2H3O4S, charge -1; SMILES O=CCS(=O)(=O)[O-]
- NADP(+) [NADP(3−)]: CHEBI:58349; formula C21H25N7O17P3, charge -3; SMILES NC(=O)c1ccc[n+]([C@@H]2O[C@H](COP(=O)([O-])OP(=O)([O-])OC[C@H]3O[C@@H](n4cnc5c(N)ncnc54)[C@H](OP(=O)([O-])[O-])[C@@H]3O)[C@@H](O)[C@H]2O)c1
- CoA [coenzyme A(4−)]: CHEBI:57287; formula C21H32N7O16P3S, charge -4; SMILES CC(C)(COP(=O)([O-])OP(=O)([O-])OC[C@H]1O[C@@H](n2cnc3c(N)ncnc32)[C@H](O)[C@@H]1OP(=O)([O-])[O-])[C@@H](O)C(=O)NCCC(=O)NCCS
Right side:
- sulfoacetyl-CoA [sulfoacetyl-CoA(5−)]: CHEBI:61994; formula C23H33N7O20P3S2, charge -5; SMILES CC(C)(COP(=O)([O-])OP(=O)([O-])OC[C@H]1O[C@@H](n2cnc3c(N)ncnc32)[C@H](O)[C@@H]1OP(=O)([O-])[O-])[C@@H](O)C(=O)NCCC(=O)NCCSC(=O)CS(=O)(=O)[O-]
- NADPH [NADPH(4−)]: CHEBI:57783; formula C21H26N7O17P3, charge -4; SMILES NC(=O)C1=CN([C@@H]2O[C@H](COP(=O)([O-])OP(=O)([O-])OC[C@H]3O[C@@H](n4cnc5c(N)ncnc54)[C@H](OP(=O)([O-])[O-])[C@@H]3O)[C@@H](O)[C@H]2O)C=CC1
- H(+) [hydron]: CHEBI:15378; formula H, charge 1; SMILES [H+]
Reaction SMILES (left to right): [H]C(=O)CS(=O)(=O)[O-].NC(=O)C1=CC=C[N+]([C@@H]2O[C@H](COP(=O)([O-])OP(=O)([O-])OC[C@H]3O[C@@H](N4C=NC5=C4N=CN=C5N)[C@H](OP(=O)([O-])[O-])[C@@H]3O)[C@@H](O)[C@H]2O)=C1.CC(C)(COP(=O)([O-])OP(=O)([O-])OC[C@H]1O[C@@H](N2C=NC3=C2N=CN=C3N)[C@H](O)[C@@H]1OP(=O)([O-])[O-])[C@@H](O)C(=O)NCCC(=O)NCCS>>CC(C)(COP(=O)([O-])OP(=O)([O-])OC[C@H]1O[C@@H](N2C=NC3=C2N=CN=C3N)[C@H](O)[C@@H]1OP(=O)([O-])[O-])[C@@H](O)C(=O)NCCC(=O)NCCSC(=O)CS(=O)(=O)[O-].NC(=O)C1=CN([C@@H]2O[C@H](COP(=O)([O-])OP(=O)([O-])OC[C@H]3O[C@@H](N4C=NC5=C4N=CN=C5N)[C@H](OP(=O)([O-])[O-])[C@@H]3O)[C@@H](O)[C@H]2O)C=CC1.[H+]
Status: approved, chemically balanced.

Enzymes curated in Swiss-Prot (2 proteins, 2 organisms):
- Bilophila wadsworthia (strain 3_1_6): sauS (E5Y8P9; physiological direction right-to-left; experimental; PMID:37414148)
- Cupriavidus necator (strain ATCC 17699 / DSM 428 / KCTC 22496 / NCIMB 10442 / H16 / Stanier 337) (Ralstonia eutropha): sauS (Q0K845; physiological direction right-to-left; experimental; PMID:20693281)

Literature: PMID:37414148, PMID:20693281

Enzyme classification: EC 1.2.1.81, sulfoacetaldehyde dehydrogenase (acylating)
Cross-references: KEGG R09557; MetaCyc RXN-11674
Rhea entry RHEA:29595.
